Relations of Homo sapiens LINC01583 in Comparative Toxicogenomics Database, through Pathway Commons

LINC01583 is affected by 4,4'-sulfonyldiphenol [PMID 30616060]; cadmium atom [PMID 36602393].